microRNA: mmu-miR-698-3p
Species: Mus musculus
Database: miRTarBase
Content: experimentally tested microRNA to target interactions; genes are those of the organism named

Weak evidence from HITS-CLIP, PMID 21258322 (7):
Nr2f2, Clec7a, Cep97, Mrgpre, Kcnn1, Als2cl, Spock2

Weak evidence from HITS-CLIP, PMID 23142080 (2):
Gbp10, Slco1b2

Weak evidence from HITS-CLIP, PMID 25083871 (2):
Bmp15, Sec61b
